Curated chemical-gene interactions, Comparative Toxicogenomics Database
Organism: Squalus acanthias

The compound results in decreased activity of protein:
- CFTR (PMID 16236827)

The compound results in increased expression of protein:
- CYP1A1 (PMID 12173417)

Interactions in context:
- Dithiothreitol inhibits the reaction [the compound results in decreased activity of CFTR protein] (PMID 16236827)

Compound: Mercury (MeSH D008628)
